# Glycolipid transfer protein (gene GLTP, UniProt Q9NZD2, HMDBP11449, locus 12q24.11); also called GLTP

Organism: Homo sapiens
Location: Cytoplasm
General function: Involved in glycolipid transporter activity
Specific function: Accelerates the intermembrane transfer of various glycolipids. Catalyzes the transfer of various glycosphingolipids between membranes but does not catalyze the transfer of phospholipids. May be involved in the intracellular translocation of glucosylceramides
Domains: GLTP (PF08718)

## Associated metabolites
Cer(d18:1/12:0); Cer(d18:1/18:1(9Z)); Cer(d18:1/16:0); Cer(d18:1/18:0); Cer(d18:1/20:0); Cer(d18:1/22:0); Cer(d18:1/24:1(15Z)); Cer(d18:1/26:0); Cer(d18:1/24:0); Cer(d18:1/25:0); Cer(t18:0/16:0); Cer(d18:1/23:0); Cer(d18:0/12:0); Cer(d18:0/14:0); Cer(d18:0/16:0); Cer(d18:0/18:0); Cer(d18:0/18:1(11Z)); Cer(d18:0/18:1(9Z)); Cer(d18:0/20:0); Cer(d18:0/22:0); Cer(d18:0/22:1(13Z)); Cer(d18:0/23:0); Cer(d18:0/24:0); Cer(d18:0/24:1(15Z)); Cer(d18:0/25:0); Cer(d18:0/26:0); Cer(d18:0/26:1(17Z)); Cer(d18:1/14:0); Cer(d18:1/18:1(11Z)); Cer(d18:1/22:1(13Z)); Sphingosine; Sphingosine 1-phosphate; Glucosylsphingosine; Galactosylsphingosine; Phytosphingosine; Phytosphingosine-1-P; Sphinganine; Sphinganine 1-phosphate; 3-Dehydrosphinganine; 3-O-Sulfogalactosylceramide (d18:1/24:0); Galabiosylceramide (d18:1/9Z-18:1); Galabiosylceramide (d18:1/16:0); Galabiosylceramide (d18:1/18:0); Galabiosylceramide (d18:1/20:0); Galabiosylceramide (d18:1/22:0); Galabiosylceramide (d18:1/24:1(15Z)); Galabiosylceramide (d18:1/26:1(17Z)); Galabiosylceramide (d18:1/26:0); Galabiosylceramide (d18:1/24:0); Galabiosylceramide (d18:1/25:0); LacCer(d18:1/12:0); LacCer(d18:1/24:1(15Z)); LacCer(d18:1/26:1(17Z)); LacCer(d18:1/26:0); LacCer(d18:1/25:0); Trihexosylceramide (d18:1/12:0); Trihexosylceramide (d18:1/9Z-18:1); Trihexosylceramide (d18:1/16:0); Trihexosylceramide (d18:1/18:0); Trihexosylceramide (d18:1/20:0); Trihexosylceramide (d18:1/22:0); Trihexosylceramide (d18:1/24:1(15Z)); Trihexosylceramide (d18:1/26:1(17Z)); Trihexosylceramide (d18:1/24:0); Trihexosylceramide (d18:1/25:0); Tetrahexosylceramide (d18:1/12:0); Tetrahexosylceramide (d18:1/9Z-18:1); Tetrahexosylceramide (d18:1/16:0); Tetrahexosylceramide (d18:1/18:0); Tetrahexosylceramide (d18:1/20:0); Tetrahexosylceramide (d18:1/22:0); Tetrahexosylceramide (d18:1/24:1(15Z)); Tetrahexosylceramide (d18:1/26:1(17Z)); Tetrahexosylceramide (d18:1/26:0); Tetrahexosylceramide (d18:1/24:0); Tetrahexosylceramide (d18:1/25:0); GlcCer(d18:1/12:0); GlcCer(d18:1/9Z-18:1); GlcCer(d18:1/16:0); GlcCer(d18:1/18:0); GlcCer(d18:1/20:0); GlcCer(d18:1/22:0); GlcCer(d18:1/24:1(15Z)); GlcCer(d18:1/26:1(17Z)); GlcCer(d18:1/26:0); GlcCer(d18:1/24:0); GlcCer(d18:1/25:0); LacCer(d18:1/16:0); Dihydroceramide; Galactosylceramide (d18:1/16:0); Galactosylceramide (d18:1/18:0); Galactosylceramide (d18:1/20:0); Galactosylceramide (d18:1/22:0); Galactosylceramide (d18:1/24:1(15Z)); Galactosylceramide (d18:1/26:1(17Z)); Galactosylceramide (d18:1/18:1(9Z)); LacCer(d18:1/18:0); Lactosyceramide (d18:1/18:1(9Z)); LacCer(d18:1/22:0); LacCer(d18:1/24:0); Inositol-P-ceramide; Mannosyl-diinositol-phosphorylceramide; Mannosyl-inositol-phosphorylceramide; 3-O-Sulfogalactosylceramide (d18:1/12:0); 3-O-Sulfogalactosylceramide (d18:1/14:0); 3-O-Sulfogalactosylceramide (d18:1/16:0); 3-O-Sulfogalactosylceramide (d18:1/18:0); 3-O-Sulfogalactosylceramide (d18:1/20:0); 3-O-Sulfogalactosylceramide (d18:1/22:0); 3-O-Sulfogalactosylceramide (d18:1/18:1(9Z)); 3-O-Sulfogalactosylceramide (d18:1/24:1(15Z)); 3-O-Sulfogalactosylceramide (d18:1/26:1(17Z)); Galactosylceramide (d18:1/12:0); Galactosylceramide (d18:1/14:0); SM(d18:1/18:0); SM(d18:0/16:0); SM(d18:1/16:0); SM(d16:1/24:1(15Z)); SM(d17:1/24:0); SM(d17:1/24:1(15Z)); SM(d18:1/24:0); SM(d18:1/26:0); SM(d19:1/24:1(15Z)); SM(d18:0/12:0); SM(d18:0/14:0); SM(d18:0/18:0); SM(d18:0/18:1(11Z)); SM(d18:0/18:1(9Z)); SM(d18:0/20:0); SM(d18:0/22:0); SM(d18:0/22:1(13Z)); SM(d18:0/23:0); SM(d18:0/24:0); SM(d18:0/24:1(15Z)); SM(d18:1/12:0); SM(d18:1/14:0); SM(d18:1/18:1(11Z)); SM(d18:1/18:1(9Z)); SM(d18:1/20:0); SM(d18:1/22:0); SM(d18:1/22:1(13Z)); SM(d18:1/23:0); SM(d18:1/24:1(15Z)); N-Glycoloylganglioside GM2; N-Glycoloylganglioside GM1; Ganglioside GM3 (d18:1/12:0); Ganglioside GM3 (d18:1/9Z-18:1); Ganglioside GM3 (d18:1/16:0); Ganglioside GM3 (d18:1/18:0); Ganglioside GM3 (d18:1/20:0); Ganglioside GM3 (d18:1/22:0); Ganglioside GM3 (d18:1/24:1(15Z)); Ganglioside GM3 (d18:1/26:1(17Z))); Ganglioside GM3 (d18:1/26:0); Ganglioside GM3 (d18:1/24:0); Ganglioside GM3 (d18:1/25:0); Ganglioside GM1 (18:1/12:0); Ganglioside GM1 (18:1/9Z-18:1); Ganglioside GM1 (18:1/16:0); Ganglioside GM1 (18:1/18:0); Ganglioside GM1 (18:1/20:0); Ganglioside GM1 (18:1/22:0); Ganglioside GM1 (d18:1/24:1(15Z)); Ganglioside GM1 (d18:1/26:1(17Z))); Ganglioside GM1 (d18:1/26:0); Ganglioside GM1 (d18:1/24:0); Ganglioside GM1 (d18:1/25:0); Ganglioside GM2 (d18:1/12:0); Ganglioside GM2 (d18:1/9Z-18:1); Ganglioside GM2 (d18:1/16:0); Ganglioside GM2 (d18:1/18:0); Ganglioside GM2 (d18:1/20:0); Ganglioside GM2 (d18:1/22:0); Ganglioside GM2 (d18:1/24:1(15Z)); Ganglioside GM2 (d18:1/26:1(17Z)); Ganglioside GM2 (d18:1/26:0); Ganglioside GM2 (d18:1/24:0); Ganglioside GM2 (d18:1/25:0); Ganglioside GM1 (d18:0/12:0); Ganglioside GM1 (d18:0/14:0); Ganglioside GM1 (d18:0/16:0); Ganglioside GM1 (d18:0/18:0); Ganglioside GM1 (d18:0/18:1(11Z)); Ganglioside GM1 (d18:0/18:1(9Z)); Ganglioside GM1 (d18:0/20:0); Ganglioside GM1 (d18:0/22:0); Ganglioside GM1 (d18:0/22:1(13Z)); Ganglioside GM1 (d18:0/23:0); Ganglioside GM1 (d18:0/24:0); Ganglioside GM1 (d18:0/24:1(15Z)); Ganglioside GM1 (d18:0/25:0); Ganglioside GM1 (d18:0/26:0); Ganglioside GM1 (d18:0/26:1(17Z)); Ganglioside GM1 (d18:1/14:0); Ganglioside GM1 (d18:1/18:1(11Z)); Ganglioside GM1 (d18:1/22:1(13Z)); Ganglioside GM1 (d18:1/23:0); Ganglioside GM2 (d18:0/12:0); Ganglioside GM2 (d18:0/14:0); Ganglioside GM2 (d18:0/16:0); Ganglioside GM2 (d18:0/18:0); Ganglioside GM2 (d18:0/18:1(11Z)); Ganglioside GM2 (d18:0/18:1(9Z)); Ganglioside GM2 (d18:0/20:0); Ganglioside GM2 (d18:0/22:0); Ganglioside GM2 (d18:0/22:1(13Z)); Ganglioside GM2 (d18:0/23:0); Ganglioside GM2 (d18:0/24:0); Ganglioside GM2 (d18:0/24:1(15Z)); Ganglioside GM2 (d18:0/25:0); Ganglioside GM2 (d18:0/26:0); Ganglioside GM2 (d18:0/26:1(17Z)); Ganglioside GM2 (d18:1/14:0); Ganglioside GM2 (d18:1/18:1(11Z)); Ganglioside GM2 (d18:1/22:1(13Z)); Ganglioside GM2 (d18:1/23:0); Ganglioside GM3 (d18:0/12:0); Ganglioside GM3 (d18:0/14:0); Ganglioside GM3 (d18:0/16:0); Ganglioside GM3 (d18:0/18:0); Ganglioside GM3 (d18:0/18:1(11Z)); Ganglioside GM3 (d18:0/18:1(9Z)); Ganglioside GM3 (d18:0/20:0); Ganglioside GM3 (d18:0/22:0); Ganglioside GM3 (d18:0/22:1(13Z)); Ganglioside GM3 (d18:0/23:0); Ganglioside GM3 (d18:0/24:0); Ganglioside GM3 (d18:0/24:1(15Z)); Ganglioside GM3 (d18:0/25:0); Ganglioside GM3 (d18:0/26:0); Ganglioside GM3 (d18:0/26:1(17Z)); Ganglioside GM3 (d18:1/14:0); Ganglioside GM3 (d18:1/18:1(11Z)); Ganglioside GM3 (d18:1/22:1(13Z)); Ganglioside GM3 (d18:1/23:0); Ganglioside GT1b (d18:0/12:0); Ganglioside GT1b (d18:0/14:0); Ganglioside GT1b (d18:0/16:0); Ganglioside GT1b (d18:0/18:0); Ganglioside GT1b (d18:0/18:1(11Z)); Ganglioside GT1b (d18:0/18:1(9Z)); Ganglioside GT1b (d18:0/20:0); Ganglioside GT1b (d18:0/22:0); Ganglioside GT1b (d18:0/22:1(13Z)); Ganglioside GT1b (d18:0/23:0); Ganglioside GT1b (d18:0/24:0); Ganglioside GT1b (d18:0/24:1(15Z)); Ganglioside GT1b (d18:0/25:0); Ganglioside GT1b (d18:0/26:0); Ganglioside GT1b (d18:0/26:1(17Z)); Ganglioside GT1b (d18:1/12:0); Ganglioside GT1b (d18:1/14:0); Ganglioside GT1b (d18:1/16:0); Ganglioside GT1b (d18:1/18:0); Ganglioside GT1b (d18:1/18:1(11Z)); Ganglioside GT1b (d18:1/18:1(9Z)); Ganglioside GT1b (d18:1/20:0); Ganglioside GT1b (d18:1/22:0); Ganglioside GT1b (d18:1/22:1(13Z)); Ganglioside GT1b (d18:1/23:0); Ganglioside GT1b (d18:1/24:0); Ganglioside GT1b (d18:1/24:1(15Z)); Ganglioside GT1b (d18:1/25:0); Ganglioside GT1b (d18:1/26:0); Ganglioside GT1b (d18:1/26:1(17Z)); Ganglioside GT1c (d18:0/12:0); Ganglioside GT1c (d18:0/14:0); Ganglioside GT1c (d18:0/16:0); Ganglioside GT1c (d18:0/18:0); Ganglioside GT1c (d18:0/18:1(11Z)); Ganglioside GT1c (d18:0/18:1(9Z)); Ganglioside GT1c (d18:0/20:0); Ganglioside GT1c (d18:0/22:0); Ganglioside GT1c (d18:0/22:1(13Z)); Ganglioside GT1c (d18:0/23:0); Ganglioside GT1c (d18:0/24:0); Ganglioside GT1c (d18:0/24:1(15Z)); Ganglioside GT1c (d18:0/25:0); Ganglioside GT1c (d18:0/26:0); Ganglioside GT1c (d18:0/26:1(17Z)); Ganglioside GT1c (d18:1/12:0); Ganglioside GT1c (d18:1/14:0); Ganglioside GT1c (d18:1/16:0); Ganglioside GT1c (d18:1/18:0); Ganglioside GT1c (d18:1/18:1(11Z)); Ganglioside GT1c (d18:1/18:1(9Z)); Ganglioside GT1c (d18:1/20:0); Ganglioside GT1c (d18:1/22:0); Ganglioside GT1c (d18:1/22:1(13Z)); Ganglioside GT1c (d18:1/23:0); Ganglioside GT1c (d18:1/24:0); Ganglioside GT1c (d18:1/24:1(15Z)); Ganglioside GT1c (d18:1/25:0); Ganglioside GT1c (d18:1/26:0); Ganglioside GT1c (d18:1/26:1(17Z)); Ganglioside GT2 (d18:0/12:0); Ganglioside GT2 (d18:0/14:0); Ganglioside GT2 (d18:0/16:0); Ganglioside GT2 (d18:0/18:0); Ganglioside GT2 (d18:0/18:1(11Z)); Ganglioside GT2 (d18:0/18:1(9Z)); Ganglioside GT2 (d18:0/20:0); Ganglioside GT2 (d18:0/22:0); Ganglioside GT2 (d18:0/22:1(13Z)); Ganglioside GT2 (d18:0/23:0); Ganglioside GT2 (d18:0/24:0); Ganglioside GT2 (d18:0/24:1(15Z)); Ganglioside GT2 (d18:0/25:0); Ganglioside GT2 (d18:0/26:0); Ganglioside GT2 (d18:0/26:1(17Z)); Ganglioside GT2 (d18:1/12:0); Ganglioside GT2 (d18:1/14:0); Ganglioside GT2 (d18:1/16:0); Ganglioside GT2 (d18:1/18:0); Ganglioside GT2 (d18:1/18:1(11Z)); Ganglioside GT2 (d18:1/18:1(9Z)); Ganglioside GT2 (d18:1/20:0); Ganglioside GT2 (d18:1/22:0); Ganglioside GT2 (d18:1/22:1(13Z)); Ganglioside GT2 (d18:1/23:0); Ganglioside GT2 (d18:1/24:0); Ganglioside GT2 (d18:1/24:1(15Z)); Ganglioside GT2 (d18:1/25:0); Ganglioside GT2 (d18:1/26:0); Ganglioside GT2 (d18:1/26:1(17Z)); Ganglioside GT3 (d18:0/12:0); Ganglioside GT3 (d18:0/14:0); Ganglioside GT3 (d18:0/16:0); Ganglioside GT3 (d18:0/18:0); Ganglioside GT3 (d18:0/18:1(11Z)); Ganglioside GT3 (d18:0/18:1(9Z)); Ganglioside GT3 (d18:0/20:0); Ganglioside GT3 (d18:0/22:0); Ganglioside GT3 (d18:0/22:1(13Z)); Ganglioside GT3 (d18:0/23:0); Ganglioside GT3 (d18:0/24:0); Ganglioside GT3 (d18:0/24:1(15Z)); Ganglioside GT3 (d18:0/25:0); Ganglioside GT3 (d18:0/26:0); Ganglioside GT3 (d18:0/26:1(17Z)); Ganglioside GT3 (d18:1/12:0); Ganglioside GT3 (d18:1/14:0); Ganglioside GT3 (d18:1/16:0); Ganglioside GT3 (d18:1/18:0); Ganglioside GT3 (d18:1/18:1(11Z)); Ganglioside GT3 (d18:1/18:1(9Z)); Ganglioside GT3 (d18:1/20:0); Ganglioside GT3 (d18:1/22:0); Ganglioside GT3 (d18:1/22:1(13Z)); Ganglioside GT3 (d18:1/23:0); Ganglioside GT3 (d18:1/24:0); Ganglioside GT3 (d18:1/24:1(15Z)); Ganglioside GT3 (d18:1/25:0); Ganglioside GT3 (d18:1/26:0); Ganglioside GT3 (d18:1/26:1(17Z)); Ganglioside GD3 (d18:1/12:0); Ganglioside GD3 (d18:1/9Z-18:1); Ganglioside GD3 (d18:1/16:0); Ganglioside GD3 (d18:1/18:0); Ganglioside GD3 (d18:1/20:0); Ganglioside GD3 (d18:1/22:0); Ganglioside GD3 (d18:1/24:1(15Z)); Ganglioside GD3 (d18:1/26:1(17Z)); Ganglioside GD3 (d18:1/26:0); Ganglioside GD3 (d18:1/24:0); Ganglioside GD3 (d18:1/25:0); Ganglioside GD2 (d18:1/12:0); Ganglioside GD2 (d18:1/9Z-18:1); Ganglioside GD2 (d18:1/16:0); Ganglioside GD2 (d18:1/18:0); Ganglioside GD2 (d18:1/20:0); Ganglioside GD2 (d18:1/22:0); Ganglioside GD2 (d18:1/24:1(15Z)); Ganglioside GD2 (d18:1/26:1(15Z)); Ganglioside GD2 (d18:1/26:0); Ganglioside GD2 (d18:1/24:0); Ganglioside GD2 (d18:1/25:0); Ganglioside GD1a (d18:0/12:0); Ganglioside GD1a (d18:0/14:0); Ganglioside GD1a (d18:0/16:0); Ganglioside GD1a (d18:0/18:0); Ganglioside GD1a (d18:0/18:1(11Z)); Ganglioside GD1a (d18:0/18:1(9Z)); Ganglioside GD1a (d18:0/20:0); Ganglioside GD1a (d18:0/22:0); Ganglioside GD1a (d18:0/22:1(13Z)); Ganglioside GD1a (d18:0/23:0); Ganglioside GD1a (d18:0/24:0); Ganglioside GD1a (d18:0/24:1(15Z)); Ganglioside GD1a (d18:0/25:0); Ganglioside GD1a (d18:0/26:0); Ganglioside GD1a (d18:0/26:1(17Z)); Ganglioside GD1a (d18:1/12:0); Ganglioside GD1a (d18:1/14:0); Ganglioside GD1a (d18:1/16:0); Ganglioside GD1a (d18:1/18:0); Ganglioside GD1a (d18:1/18:1(11Z)); Ganglioside GD1a (d18:1/18:1(9Z)); Ganglioside GD1a (d18:1/20:0); Ganglioside GD1a (d18:1/22:0); Ganglioside GD1a (d18:1/22:1(13Z)); Ganglioside GD1a (d18:1/23:0); Ganglioside GD1a (d18:1/24:0); Ganglioside GD1a (d18:1/24:1(15Z)); Ganglioside GD1a (d18:1/25:0); Ganglioside GD1a (d18:1/26:0); Ganglioside GD1a (d18:1/26:1(17Z)); Ganglioside GD1b (d18:0/12:0); Ganglioside GD1b (d18:0/14:0); Ganglioside GD1b (d18:0/16:0); Ganglioside GD1b (d18:0/18:0); Ganglioside GD1b (d18:0/18:1(11Z)); Ganglioside GD1b (d18:0/18:1(9Z)); Ganglioside GD1b (d18:0/20:0); Ganglioside GD1b (d18:0/22:0); Ganglioside GD1b (d18:0/22:1(13Z)); Ganglioside GD1b (d18:0/23:0); Ganglioside GD1b (d18:0/24:0); Ganglioside GD1b (d18:0/24:1(15Z)); Ganglioside GD1b (d18:0/25:0); Ganglioside GD1b (d18:0/26:0); Ganglioside GD1b (d18:0/26:1(17Z)); Ganglioside GD1b (d18:1/12:0); Ganglioside GD1b (d18:1/14:0); Ganglioside GD1b (d18:1/16:0); Ganglioside GD1b (d18:1/18:0); Ganglioside GD1b (d18:1/18:1(11Z)); Ganglioside GD1b (d18:1/18:1(9Z)); Ganglioside GD1b (d18:1/20:0); Ganglioside GD1b (d18:1/22:0); Ganglioside GD1b (d18:1/22:1(13Z)); Ganglioside GD1b (d18:1/23:0); Ganglioside GD1b (d18:1/24:0); Ganglioside GD1b (d18:1/24:1(15Z)); Ganglioside GD1b (d18:1/25:0); Ganglioside GD1b (d18:1/26:0); Ganglioside GD1b (d18:1/26:1(17Z)); Ganglioside GD2 (d18:0/12:0); Ganglioside GD2 (d18:0/14:0); Ganglioside GD2 (d18:0/16:0); Ganglioside GD2 (d18:0/18:0); Ganglioside GD2 (d18:0/18:1(11Z)); Ganglioside GD2 (d18:0/18:1(9Z)); Ganglioside GD2 (d18:0/20:0); Ganglioside GD2 (d18:0/22:0); Ganglioside GD2 (d18:0/22:1(13Z)); Ganglioside GD2 (d18:0/23:0); Ganglioside GD2 (d18:0/24:0); Ganglioside GD2 (d18:0/24:1(15Z)); Ganglioside GD2 (d18:0/25:0); Ganglioside GD2 (d18:0/26:0); Ganglioside GD2 (d18:0/26:1(17Z)); Ganglioside GD2 (d18:1/14:0); Ganglioside GD2 (d18:1/18:1(11Z)); Ganglioside GD2 (d18:1/22:1(13Z)); Ganglioside GD2 (d18:1/23:0); Ganglioside GD3 (d18:0/12:0); Ganglioside GD3 (d18:0/14:0); Ganglioside GD3 (d18:0/16:0); Ganglioside GD3 (d18:0/18:0); Ganglioside GD3 (d18:0/18:1(11Z)); Ganglioside GD3 (d18:0/18:1(9Z)); Ganglioside GD3 (d18:0/20:0); Ganglioside GD3 (d18:0/22:0); Ganglioside GD3 (d18:0/22:1(13Z)); Ganglioside GD3 (d18:0/23:0); Ganglioside GD3 (d18:0/24:0); Ganglioside GD3 (d18:0/24:1(15Z)); Ganglioside GD3 (d18:0/25:0); Ganglioside GD3 (d18:0/26:0); Ganglioside GD3 (d18:0/26:1(17Z)); Ganglioside GD3 (d18:1/14:0); Ganglioside GD3 (d18:1/18:1(11Z)); Ganglioside GD3 (d18:1/22:1(13Z)); Ganglioside GD3 (d18:1/23:0); Ganglioside GQ1c (d18:0/12:0); Ganglioside GQ1c (d18:0/14:0); Ganglioside GQ1c (d18:0/16:0); Ganglioside GQ1c (d18:0/18:0); Ganglioside GQ1c (d18:0/18:1(11Z)); Ganglioside GQ1c (d18:0/18:1(9Z)); Ganglioside GQ1c (d18:0/20:0); Ganglioside GQ1c (d18:0/22:0); Ganglioside GQ1c (d18:0/22:1(13Z)); Ganglioside GQ1c (d18:0/23:0); Ganglioside GQ1c (d18:0/24:0); Ganglioside GQ1c (d18:0/24:1(15Z)); Ganglioside GQ1c (d18:0/25:0); Ganglioside GQ1c (d18:0/26:0); Ganglioside GQ1c (d18:0/26:1(17Z)); Ganglioside GQ1c (d18:1/12:0); Ganglioside GQ1c (d18:1/14:0); Ganglioside GQ1c (d18:1/16:0); Ganglioside GQ1c (d18:1/18:0); Ganglioside GQ1c (d18:1/18:1(11Z)); Ganglioside GQ1c (d18:1/18:1(9Z)); Ganglioside GQ1c (d18:1/20:0); Ganglioside GQ1c (d18:1/22:0); Ganglioside GQ1c (d18:1/22:1(13Z)); Ganglioside GQ1c (d18:1/23:0); Ganglioside GQ1c (d18:1/24:0); Ganglioside GQ1c (d18:1/24:1(15Z)); Ganglioside GQ1c (d18:1/25:0); Ganglioside GQ1c (d18:1/26:0); Ganglioside GQ1c (d18:1/26:1(17Z)); SM(d18:1/26:1(17Z)); SM(d18:0/14:1(9Z)(OH)); SM(d18:0/16:1(9Z)(OH)); SM(d18:0/16:1(9Z)); SM(d18:0/20:2(11Z,14Z)); SM(d18:0/22:1(13Z)(OH)); SM(d18:0/22:2(13Z,16Z)(OH)); SM(d18:0/22:3(10Z,13Z,16Z)); SM(d18:0/24:1(15Z)(OH)); Hexane (PMID 17139284, 17016423); Dodecanoic acid (PMID 10592235); Capric acid (PMID 10592235); Alpha-Lactose (PMID 17139284, 17016423)

## Gene Ontology
Component: cell part; intracellular part; cytoplasm
Function: glycolipid transporter activity; glycolipid binding; lipid transporter activity; binding; lipid binding; substrate-specific transporter activity; transporter activity
Process: glycolipid transport; lipid transport; establishment of localization; transport

## References
PMID 14702039, PMID 15489334, PMID 19413330, PMID 15287756, PMID 18261224, PMID 15504043, PMID 17980653, PMID 15329726, PMID 17105344